MNXR159716: Menaquinone-4 transport,mitochondrial

Reaction: Menaquinone4 (MNXM1093392) [side 1] = Menaquinone4 (MNXM1093392) [side 2]
Mass and charge balanced. Transport between compartments.
Compounds:
- Menaquinone4 (MNXM1093392; biggM:mqn4)

The same reaction in each source database:
- BiGG MQN4tm (Menaquinone-4 transport,mitochondrial): Menaquinone4 [mitochondrion] = Menaquinone4 [cytosol]
